MNN14 (SGD:S000003822)
GO-CAM causal activity model. Organism: Saccharomyces cerevisiae S288C.

Annotated activities:
- MNN14 has no recorded molecular function [GO_REF:0000015]
- MNN14 acts in N-glycan processing [PMID 28101612]
Other statements:
- MNN14 has no recorded location [GO_REF:0000015]